Coq9, coenzyme Q9 homolog (yeast) (Mus musculus)
================================================

Lipid-related gene in the LIPID MAPS Proteome Database (LMP003883). Gene ID 67914. UniProt Q8K1Z0.

Synonyms: 2310005O14Rik; C78387
Alternate names: ubiquinone biosynthesis protein COQ9, mitochondrial
Map Location: 8 C5-D1 8
Function: Involved in the biosynthesis of coenzyme Q. {ECO:0000250}.
Pathway: Cofactor biosynthesis; ubiquinone biosynthesis.
Similarity: Belongs to the COQ9 family. {ECO:0000305}.
Subcellular Location: Mitochondrion.
GO process: mitochondrial electron transport, NADH to ubiquinone (IMP); ubiquinone biosynthetic process (IMP)
GO component: mitochondrion (IDA)
Domains: COQ9; Ubiquinone biosynthesis protein COQ9